mitochondrial translation factor ATP22
KEGG ortholog K17673
Symbol: ATP22

Functional classification:
KEGG Orthology (KO) > Brite Hierarchies > Protein families: genetic information processing > Mitochondrial biogenesis
Mitochondrial biogenesis > Mitochondrial DNA transcription, translation, and replication factors > Mitochondrial transcription and translation factors > Other mitochondrial DNA transcription and translation factors

Genes in model organisms:
Saccharomyces cerevisiae (budding yeast): ATP22

References:
Helfenbein KG et al. ATP22, a nuclear gene required for expression of the F0 sector of mitochondrial ATPase in Saccharomyces cerevisiae. J Biol Chem 278:19751-6 (2003) doi:10.1074/jbc.M301679200
